MNXR112736: R09305

Reaction: 7,9,12-Octaketide intermediate 3 (MNXM10411) = Octaketide bicyclic intermediate (MNXM91671) + H2O (WATER)
Not balanced or not checked.
EC numbers: 4.-.-.-

The same reaction in each source database:
- KEGG R09305: 7,9,12-Octaketide intermediate 3 <=> Octaketide bicyclic intermediate + H2O
- ModelSEED rxn16154 (R09305): 7,9,12-Octaketide intermediate 3 = H2O + Octaketide bicyclic intermediate
